ZNF701: pathway-derived functional interactions
Reactome functional interaction network. Organism: Homo sapiens.

ZNF701 is acted on by [expression control] ELF1.